Ortholog: kelch-like protein 15
KEGG ortholog K10452
Symbol: KLHL15

Diseases
  X-linked intellectual developmental disorder (H00480)

Functional classification
  KEGG Orthology (KO) > Brite Hierarchies > Protein families: genetic information processing > Ubiquitin system
  Ubiquitin system > Ubiquitin ligases (E3) > Multi subunit Ring-finger type E3 > Cul3 complex > Adoptor and target recognizing subunit (BTB)

Genes in model organisms
  Homo sapiens (human): KLHL15
  Mus musculus (house mouse): Klhl15
  Rattus norvegicus (rat): Klhl15
  Danio rerio (zebrafish): klhl15

References
  Yoshida K. Identification and characterization of a novel kelch-like gene KLHL15 in silico. Oncol Rep 13:1133-7 (2005) doi:10.3892/or.13.6.1133
  Furukawa M et al. Targeting of protein ubiquitination by BTB-Cullin 3-Roc1 ubiquitin ligases. Nat Cell Biol 5:1001-7 (2003) doi:10.1038/ncb1056
